Apoc4, apolipoprotein C-IV (Rattus norvegicus)
==============================================

Lipid-related gene in the LIPID MAPS Proteome Database (LMP013623). Gene ID 680551. UniProt P55797.

Synonyms: Acl;
Alternate names: apolipoprotein C-IV; ECL; apo-CIV; apoC-IV; apolipoprotein C4; apolipoprotein CIV; apolipoprotein E-linked; apolipoprotein C2 linked;
Map Location: 1q21
Summary: member of the apolipoprotein family; gene is closely linked to the apolipoprotein E gene [RGD, Feb 2006]
Function: May participate in lipoprotein metabolism.
Similarity: Belongs to the apolipoprotein C4 family
Subcellular Location: Secreted.
GO process: lipid transport (IEA); positive regulation of sequestering of triglyceride (IEA); triglyceride homeostasis (IEA)
GO component: high-density lipoprotein particle (IEA); very-low-density lipoprotein particle (IEA)
Domains: Apolipoprotein C-IV